Tromethamine Drug Metabolism (SMP0130724, PW132392)

Organism: Homo sapiens
Category: Metabolite Pathway / Metabolic

Description:
Tromethamine is a drug that is not metabolized by the human body as determined by current research and biotransformer analysis. Tromethamine passes through the liver and is then excreted from the body mainly through the kidney.

Proteins:
Solute carrier organic anion transporter family member 1B1 (SLCO1B1, Q9Y6L6)

Compounds and other labels in the diagram:
Liver

References:
PMID 29126136, PMID 10358072, PMID 10601278, PMID 10644574